paiA regulon
Bacillus subtilis 168, CoryneRegNet 7

Regulator gene: BSU_32150, polyamine N-acetyltransferase

Targets (1):
- nprE (BSU_14700), extracellular neutral metalloprotease: experimental (DBTBS), PMID 2108124
